deoxyuridine triphosphatase (Deoxyuridine 5'-triphosphate nucleotidohydrolase, dut, UniProt P06968)

Organism: Escherichia coli K-12
Cofactors: Zinc
EC: 3.6.1.23
Copies in the complex: 3

Reactions catalysed:
Deoxyuridine triphosphate + Water => Phosphate + Hydrogen Ion + dUMP

Function:
Involved in hydrolase activity. This enzyme is involved in nucleotide metabolism:it produces dUMP, the immediate precursor of thymidine nucleotides and it decreases the intracellular concentration of dUTP so that uracil cannot be incorporated into DNA.